Pathway figure: p16 a biomarker of aging and tolerance for cancer therapy
Paper: p16 a biomarker of aging and tolerance for cancer therapy. Hyman B. Muss, et al. Transl Cancer Res. 2020 Sep;9(9):5732-5742. PMC8797727, F3
Possible Homo sapiens genes, matched automatically to the figure's text: CDKN2B, CDK6, CDK4, MDM2

Caption: Genetics and signaling of p16/ARF locus. P16 and ARF mRNAs arise from the same locus but encode distinct peptides. p16 is encoded from exons 1a, 2, and 3 and ARF from exons 1b, 2, and 3. p16 is an inhibitor of cell-cycle dependent kinases CDK 4/6 and induces senescence through that pathway. ARF can also induce senescence but acts through the p53 pathway.
